ONO-AE1-329
organism not stated, Comparative Toxicogenomics Database, MeSH C461399

Interactions in context:
- ONO-AE1-329 binds to and results in increased activity of PTGER4 protein (PMID 11595431, 19729836)
